REEP5: innate immunity interactions
Curated in InnateDB. Organism: Homo sapiens.

ZDHHC7 interacts with REEP5 (physical association). anti tag coimmunoprecipitation, epithelial cell, embryonic kidney cell line, PMID 26186194